A compound

[Properties]
  Formula: C36H35O17R2

[Reactions]
  p-Coumaroyl-CoA + Anthocyanidin-3,5-diglucoside <=> CoA + this compound (R05163, EC 2.3.1.153)

Name of this compound: Anthocyanidin 3-glucoside-5-hydroxycinnamoylglucoside
KEGG compound C06363
Also called: Anthocyanidin 3-O-beta-D-glucoside 5-O-beta-D-(6-O-4-hydroxycinnamoylglucoside)

[Comment]
  Generic compound in reaction hierarchy

[Cross-references]
  PubChem: 8599
